COG5: innate immunity interactions
Curated in InnateDB. Organism: Homo sapiens.

Complex of 5 interactors (physical association). anti tag coimmunoprecipitation, epithelial cell, embryonic kidney cell line, PMID 21903422